Pathway figure: Siglec-15 affects four key areas: bone metabolism, modulates infections caused by pathogenic microorganisms, immune regulation, and the pathogenesis of hematologic diseases
Paper: Siglec15 in blood system diseases: from bench to bedside. Yujia Fan, et al. Front Immunol. 2024;15(NA). PMC11652361, F1
Possible Homo sapiens genes, matched automatically to the figure's text: TRAF6, CD44, COIL, IL1B

Caption: Siglec-15 affects four key areas: bone metabolism, modulates infections caused by pathogenic microorganisms, immune regulation, and the pathogenesis of hematologic diseases. In bone metabolism, Siglec-15 interacts with CD44 expressed on osteoclast precursors to stimulate the DAP12-SYK pathway and RANKL-RANK-TRAF6 signaling cascade, activating ERK and PI3K-AKT activation. It also been shown to be activated by microbial agents, thereby associating with unidentified receptors on T cells to regulate cytokine release and phagocytic activity to regulate immune responses. In immune functions, Siglec-15 expressed on tumor-associated macrophages and/or cancer cells interacts with unknown receptors on T cells, inhibiting T cell proliferation. Elevated levels of TGF-β and/or IL-10 further inhibits T cell activation. Studies have also demonstrated thatSiglec-15 is expressed on hematological tumor cells where is interacts with enigmatic receptors on T cells, modulating immune responses via the NF-kB signaling pathway. It exists as a soluble form in the bloodstream, contributing to diverse immune reactions in the body
